Organism: Echinometra lucunter
Specific function: Rhamnose-binding lectin. Also binds alpha-D-melibiose, alpha-D-lactose, beta-D-lactose, methyl-alpha-D-galactopyranoside, methyl-beta-D--galactopyranoside and D-galactose but not D-arabinose, L-fucose, D-glucose, D-mannose, D-maltose, D-sucrose, N-acetyl-D-galactosamine, N-acetyl-D-glucosamine, N-acetyl-D-mannosamine-D-xylose or by glycoproteins orosomucoid, thyroglobulin, ovomucoid and porcine stomach mucin. Shows cation-independent hemagglutinating activity against rabbit and human erythrocytes. Agglutinates cells of Gram-positive bacterial species S.aureus but not those of Gram-negative E.coli.
Domains: Gal_Lectin (PF02140)

Gene Ontology
Molecular function: carbohydrate binding

References
PMID 25881955

Protein: L-rhamnose-binding lectin ELEL-1 (UniProt C0HK24, HMDBP13962)